MNXR114075: reaction in the MetaNetX namespace

Reaction: 3-hydroxyisovaleryl-CoA (MNXM1104561) = 3-hydroxyisovaleric acid (MNXM36533)
Not balanced or not checked.

The same reaction in each source database:
- KEGG R10759: 3-Hydroxyisovaleryl-CoA <=> 3-Hydroxyisovalerate
